Caption: HIF-1 promotes the expression of glycolytic enzymes and transporters. Enzymes are represented in italicized blue font and their substrates in bold black. Green arrows point at HIF-1-target gene products directly involved in the acceleration of the glycolytic flux. In the simplified scheme, only those that have been identified as potential therapeutic targets are highlighted. Abbreviations: GAPDH, glyceraldehyde-3-phosphate dehydrogenase; GLUT, glucose transporter; MCT4, monocarboxylate transporter 4; P, phosphate; PPP, pentose phosphate pathway; TCA, tricarboxylic acid (cycle).
Paper: Anticancer Targets in the Glycolytic Metabolism of Tumors: A Comprehensive Review. Paolo E. Porporato, et al. Front Pharmacol. 2011;2:49. PMC3161244, Figure 3
Pathway figure: HIF-1 promotes the expression of glycolytic enzymes and transporters
